D19Bwg1357e: innate immunity interactions
Curated in InnateDB. Organism: Mus musculus.

- Eed interacts with D19Bwg1357e (physical association). coimmunoprecipitation, stem cell, embryo, PMID 24457600; affinity chromatography technology, PMID 24457600